Candesartan cilexetil and anmlodipine besylate (JP19)
KEGG drug D07569
Also called: Unisia (TN)

Properties
- Component: Candesartan cilexetil, Amlodipine besilate

Efficacy
- Antihypertensive

Metabolism
- Enzyme: CYP3A4

Interactions
- Drug interaction

Class
- Cardiovascular agent
- DG01925  Renin-angiotensin system inhibitor
- DG03231  Antihypertensive
- Metabolizing enzyme substrate
- DG01633  CYP3A/CYP3A4 substrate
- DG02913  CYP3A4 substrate

Classification
- Anatomical Therapeutic Chemical (ATC) classification > C CARDIOVASCULAR SYSTEM > C09 AGENTS ACTING ON THE RENIN-ANGIOTENSIN SYSTEM > C09D ANGIOTENSIN II RECEPTOR BLOCKERS (ARBs), COMBINATIONS > C09DB Angiotensin II receptor blockers (ARBs) and calcium channel blockers > C09DB07 Candesartan and amlodipine
- Therapeutic category of drugs in Japan > 2  Agents affecting individual organs > 21  Cardiovascular agents > 214  Antihypertensives > 2149  Others
- Drug groups > Cardiovascular agent > DG01925  Renin-angiotensin system inhibitor
- Drug groups > Cardiovascular agent > DG03231  Antihypertensive
- Drug groups > Metabolizing enzyme substrate > DG01633  CYP3A/CYP3A4 substrate > DG02913  CYP3A4 substrate
- Drugs listed in the Japanese Pharmacopoeia > Chemicals
- Drug metabolizing enzymes and transporters [br08309.html] > Drug metabolizing enzymes

Comment
- Anmlodipine is metabolized by CYP3A4.
- Therapeutic category: 2149
- ATC code: C09DB07
- Product: D07569<JP>

Cross-references
- PubChem: 124490299
